# Cdc24p/Far1p/Gbetagamma protein complex
Organism: Saccharomyces cerevisiae S288C
Source: CYC2008 curated catalogue

Subunits:
- CDC24
- FAR1
- STE18
- STE4

Method: Two-hybrid,Affinity Capture-Western,Reconstituted Complex
References: PMID 10087263